Type: complex
Organism: Homo sapiens

Targets:
1. [this complex] up-regulates the quantity of iron-sulfur cluster (small molecule) by chemical modification. PMID 31831856

Regulator: ISCA2-IBA57 mitochondrial iron-sulfur protein assembly complex
Identifier: SIGNOR-C639
Members: ISCA2, IBA57